(GlcN)1 (L4-en-thrHexA)1 (S)2
KEGG glycan G09298

[Properties]
* Mass: 513.4
* Composition: (GlcN)1 (L4-en-thrHexA)1 (S)2

[Cross-references]
* CCSD
* :
* 41552
* 43505
